Pathway figure: Entire research process
Paper: Integration of radiomics, deep learning, transcriptomics, and metabolomics reveals prognostic risk stratification and underlying biological mechanisms in colorectal cancer. Zhiheng Li, et al. NPJ Precis Oncol. 2026;10(NA). PMC13096513, F1

Caption: The study framework was organized into five main phases. A Data collection: Data were obtained from multiple sources to support different analytical stages. B Risk stratification: Radiomics and DL features from CT images were evaluated using 117 machine learning algorithm combinations to identify the optimal model for patient risk stratification. In parallel, three models (clinical, DLRM-RS, and combined models) were constructed and evaluated for performance comparison. C Metabolomic analysis: NMR-based profiling identified differential metabolic signatures between risk groups. D Transcriptomic analysis: Transcriptomic differences and immune infiltration patterns between risk groups were explored using TCIA data. E Pathway validation: Two commonly enriched pathways (butanoate metabolism and nitrogen metabolism) were identified in both transcriptomic and metabolomic analyses. Their prognostic significance was confirmed using GSVA scoring and Kaplan-Meier analysis in the TCGA cohort. CRC colorectal cancer, DLRM deep learning-radiomics model, DL deep learning, TCIA The Cancer Imaging Archive, TCGA The Cancer Genome Atlas, NMR Nuclear Magnetic Resonance, GSVA Gene Set Variation Analysis
